MNXR167384: reaction in the MetaNetX namespace

Reaction: hexadecanoyl-CoA (MNXM1106160) + 1-O-hexadecyl-sn-glycero-3-phosphocholine (MNXM60417) = 1-O-hexadecyl-2-hexadecanoyl-sn-glycero-3-phosphocholine (MNXM70796) + CoA (MNXM727276)
Mass and charge balanced.

The same reaction in each source database:
- Rhea 37811: 1-O-hexadecyl-sn-glycero-3-phosphocholine + hexadecanoyl-CoA = 1-O-hexadecyl-2-hexadecanoyl-sn-glycero-3-phosphocholine + CoA
